Mxd1 (MAX dimerization protein 1)
Mus musculus, TRRUST v2

Content: regulatory links found by sentence-based text mining and checked by hand

Targets, direction not stated (1):
- Bcl6 (B cell leukemia/lymphoma 6): PMID 16423395
